Biosynthesis of NOCAP in Nocardia araoensis NBRC 100135

Organism: Nocardia araoensis NBRC 100135 (NCBI taxon 1206722)
Biosynthetic class: PKS, Type I
Locus: BAFR01000107.1, positions 45673-94099. Evidence linking the locus to the compound: Heterologous expression [PMID 38295028]
Annotation: completeness complete, quality high, entry retired (validation failed).

Compounds
- NOCAP: C37H50O12, 686.3302 Da; class Cyclic polyketide; SMILES CC1=C(/C=C/C=C\C=C\C[C@@H](O)/C=C/C=C/C=C/C)C(C=O)=C(O)C(O[C@@H]2C[C@@H](O[C@H]3[C@H](OC)[C@H](O)[C@@H](O)[C@H](C)O3)C(O)[C@@H](C)O2)=C1O; structure evidence: NMR [doi:10.1021/jacs.3c13670]

References: PMID 38295028, doi:10.1021/jacs.3c13670